Level of organisation: Cellular
Cell type: eukaryotic cell
Organ: organ
Component: process NADH dehydrogenase (ubiquinone) activity (GO:0008137), object NADH-ubiquinone oxidoreductase chain 1 (PR:000031316), action decreased
Upstream events: Binding of inhibitor, NADH-ubiquinone oxidoreductase (complex I)
Downstream events: Increase, Mitochondrial dysfunction; Decreased, mitochondrial oxidative phosphorylation; Oxidative phosphorylation, decreased
Taxa (evidence): human (high), Rattus sp. (high), mouse (high)
Life stages: All life stages (high)
Sex: Male (high), Female (high)

Name: Inhibition, NADH-ubiquinone oxidoreductase  (complex I)
Key event 887, AOP-Wiki

Part of:
- Inhibition of the mitochondrial complex I of nigro-striatal neurons leads to parkinsonian motor deficits (AOP 3, as key event)
- Mitochondrial complex inhibition leading to liver injury (AOP 273, as molecular initiating event)
- Inhibition of complex I of the electron transport chain leading to chemical induced Fanconi syndrome (AOP 276, as key event)

How it works:
Under physiological conditions complex I (CI) couples the oxidation of NADH to NAD+ by reducing flavin mononucleotide (FMN) to FMNH2. FMNH2 is then oxidized through a semiquinone intermediate. Each electron moves from the FMNH2 to Fe-S clusters, and from the Fe-S clusters to ubiquinone (Q). Transfer of the first electron results in the formation of the free-radical (semiquinone) form of Q, and transfer of the second electron reduces the semiquinone form to the ubiquinol form (CoQH2). Altogether, four protons are translocated from the mitochondrial matrix to the inter-membrane space for each molecule of NADH oxidized at CI. This leads to the establishment of the electrochemical potential difference (proton-motive force) that may be used to produce ATP (Garrett and Grisham, 2010). Binding of an inhibitor attenuates or completely blocks the activity of CI, i.e. the oxidation of NADH is impaired and protons are not moved. This causes two major consequences: first, electrons are channelled toward oxygen instead Q. This impairs normal oxygen reduction into water at complex IV and leads to the formation of the ROS superoxide at other sites of the respiratory chain. Superoxide may cause damage of proteins, lipid and DNA of the cell, or damage components of the mitochondria after transformation into e.g. hydrogen peroxide. These processes result in mitochondrial dysfunction (Voet and Voet., 2008). The second consequence is the increase of the NADH/NAD+ ratio in mitochondria. This affects the function of key dehydrogenase enzymes in the citric acid cycle and can lead to its block, resulting in an inhibition of mitochondrial ATP production and mitochondrial respiration. Prolonged treatment with an inhibitor results in a severe, progressive and irreversible inhibition of complex I, most likely by indirect mechanisms involving oxidative damage (Cleeter et al., 1992). The functional consequences of CI inhibition have been titrated in a time- and dose-dependent manner (Barrientos and Moraes, 1999), with mitochondrial dysfunction measured by a range of different assays (Barrientos and Moraes, 1999; Greenamyre et al., 2001). These included quantification of ROS derived from mitochondria, and of cellular respiration (see KE2: Mitochondrial dysfunction).

How it is measured or detected:
As CI has an enzymatic function as such, but also contributes to the overall function of oxidative phosphorylation, there are two fundamental approaches to assess CI inhibition. The first approach measures the enzymatic activity of the complex itself; the second one assesses the overall activity of oxidative phosphorylation of entire mitochondria, and indirectly infers from this a potential dysfunction of CI.
I. Direct detection of complex I activity. This type of assay is always performed in homogenates of cells or tissues, and requires at least a partial purification of mitochondria or respiratory chain components. In order to focus on CI activity, the activities of Complexes III (e.g. antimycin A) and complex IV (e.g. cyanide) need to be blocked by pharmacological inhibitors in these setups.
1. Forward Electron Transfer. Submitochondrial particles or intact isolated mitochondria are incubated with NADH as electron donor and with an electron acceptor to measure the flow of electrons from NADH, through CI to the acceptor. As readout, either the consumption of NADH, or the reduction of the electron acceptor is followed photometrically or fluorometrically (Lenaz et al. 2004; Spinazzi et al. 2012; Long et al. 2009; Kirby et al. 2007). The physiological electron acceptor of CI is Coenzyme Q10 (CoQ10). Due to its hydrophobicity, it is not suitable for use in an experimental in vitro setup. Short-chain analogs of CoQ10, such as CoQ1 or decylubiquinone (DB) with a 10 carbon-atom linear saturated side chain are hence applied as alternatives. With these non-physiological electron acceptors, it is important to consider that the activity of CI can easily be underestimated. As water-soluble electron acceptors, either ferricyanide or 2,6-dichlorophenolidophenol (DCIP) are used. However the reduction of such compounds is not strictly coupled to the transduction of energy. To identify the portion of rotenone-inhibitable CI activity, all samples investigated are assayed in parallel following treatment with rotenone. In contrast to the autoradiography assays, direct CI activity detection allows the identification also of CI inhibitors that bind to sites of CI different from the rotenone binding site.
2. Reverse Electron Transfer. An alternative setup for the direct measurement of CI activity with minimal interference by the activities of complex III and complex IV make use of the observation of a general reversibility of oxidative phosphorylation and electron flow across the mitochondrial respiratory chain (Ernster et al. 1967). With this method, electrons enter the respiratory chain via complex II. Based on the reverse flux, this method allows the complete circumvention of complexes III and IV. As electron donor, succinate is applied, together with NAD+ as electron acceptor. Formation of NADH from NAD+ can be determined photometrically. The succinate-linked NAD+ reduction can be performed either with intact isolated mitochondria or with submitochondrial particles. For the direct assessment of CI activity, submitochondrial particles are used. For assays with intact mitochondria, the succinate-linked reduction of NAD+ is performed in the presence of ATP as energy source. Potassium cyanide (KCN) is added for inhibition of forward electron transport towards complex IV.
3. Complex I activity dipstick assay. To assess CI activity and its inhibition in cell or tissue homogenates without interference by other components of the respiratory chain, CI-selective antibodies attached to a matrix (e.g. multiwell plates) are used (Willis et al., 2009). Homogenized tissue can directly be added for capturing of CI, the unbound supernatant is washed away and leaves a complex of the antibody and mitochondrial CI. For activity determination, NADH as electron donor and nitroblue tetrazolium (NBT) as acceptor are added. Reduced NBT forms a colored precipitate, its signal intensity is proportional to the amount of CI bound to the antibody. CI inhibitors can directly be added for an assessment of their inhibitory potential. This method, when applied in e.g. 96-well or 384-well plates, allows screening of large sets of potential CI inhibitors without any interference by other elements of the mitochondrial respiratory chain.
II. Indirect measurements of complex I activity. Such assays mostly require / allow the use of live cells.
1. Oxygen consumption. Electrons, fed into the mitochondrial respiratory chain either by CI or complex II, ultimately reduce molecular oxygen to water at complex IV. In a closed system, this consumption of oxygen leads to a drop of the overall O2 concentration, and this can serve as parameter for mitochondrial respiratory activity. Measurements are traditionally done with a Clark electrode, or with more sophisticated optical methods. At the cathode of a Clark electrode, oxygen is electrolytically reduced, which initiates a current in the electrode, causing a potential difference that is ultimately recorded. Clark electrodes however have the disadvantage that oxygen is consumed. Furthermore, interferences with nitrogen oxides, ozone, or chlorine are observed (Stetter et al., 2008). To circumvent these limitations, optical sensors have been developed that have the advantage that no oxygen is consumed, combined with a high accuracy and reversibility. Optical oxygen sensors work according to the principle of dynamic fluorescence quenching. The response of the respective fluorescence dye is proportional to the amount of oxygen in the sample investigated (Wang and Wolfbeis, 2014). In a model of isolated mitochondria in the absence of complex II substrates, oxygen consumption can serve as surrogate readout for the assessment of the degree of CI inhibition. It is however essential to realize that also complex III and complex IV activities are involved and their inhibition also results in a decline in O2 consumption. In addition to that, CI inhibitors can lead to a one-electron reduction of molecular oxygen at the site of CI to yield superoxide. The amount of superoxide formed hence contributes to the consumption of oxygen, but this must not be interpreted as oxygen consumption as a result of controlled and coupled electron flux through the complexes of the mitochondrial respiratory chain. A modern convenient method to measure oxygen consumption is provided by the Seahorse technology of extracellular flux (XF) analysis, in which cells are kept in a very small volume, so that changes of oxygen levels can be detected very sensitively by an oxygen sensor. To allow manipulation of the mitochondria in cells, the cell membrane can be permeabilized with saponin (SAP), digitonin (DIG) or recombinant perfringolysin O (rPFO) (XF-plasma membrane permeabilizer (PMP) reagent), to allow addition of specific substrates to measure activity of different respiratory chain complexes, including CI. (Salabei et al., 2014).
2. Intracellular ATP levels. Intracellular ATP levels originate both from mitochondria and from glycolysis. If glycolytic ATP production is impaired or inhibited, the cellular production of ATP is a measure of mitochondrial function. If it is assumed that the ATP consumption remains constant, then the steady state ATP levels can serve as indirect readout for mitochondrial activity, and the latter depends on the functioning of CI. Inhibitors of CI reduce cellular ATP levels, but it has to be remembered that intracellular ATP levels are also affected by inhibitors of other parts of the respiratory chain, of the citric acid cycle or of the transport of energy substrates. For a proper interpretation of assay results, it has to be ascertained in each particular test system, that ATP production from other sources is excluded and that the cellular ATP consumption remains constant. ATP levels can be easily measured from lysates of in vitro cell cultures or from tissues by a luminometric luciferase/luciferin assay. The amount of light emitted is proportional to the amount of ATP in the sample (Nguyen et al. 1988, Leist et al., 1997).
3. Other approaches. As mitochondrial activity is coupled to many cellular functions, there is a multitude of other indirect assays that are sensitive to inhibitors of CI. Some of these tests may indeed be very sensitive, while they have a low specificity. Thus, their application requires usually a good control of the experimental system and care with the interpretation of the data. One exemplary approach is the measurement of NADH/NAD+ ratios in mitochondria by imaging methods. This provides resolution on the level of individual mitochondria within a living cell (van Vliet et al., 2014).
- Revision of AOP3 (Project: NP/EFSA/PREV/2024/02):
Inhibition of complex I
Activity of complex I of the respiratory chain can be determined indirectly by the detection of oxygen consumption as a readout for the activity of oxidative phosphorylation in entire mitochondria. Direct enzymatic activity measurements include spectrophotometric assays. Detection of oxygen consumption is conducted either in permeabilized cells to allow unrestricted access of substrates and inhibitors to mitochondria or in isolated mitochondria. Direct enzymatic assays are performed in isolated mitochondria, or submitochondrial particles.
Optical oxygen sensors operate on the principle of dynamic quenching of luminescence by molecular oxygen. These sensors typically utilize oxygen-sensitive fluorophores or phosphorescent dyes immobilized within an oxygen-permeable matrix. In the absence of oxygen, the fluorophores exhibit a characteristic luminescence—either fluorescence or phosphorescence—with defined intensity and lifetime upon excitation by a specific wavelength of light. When molecular oxygen is present, it acts as a dynamic quencher, reducing the luminescence intensity and/or shortening the emission lifetime through a collisional quenching mechanism governed by the Stern–Volmer relationship. The degree of quenching is quantitatively related to the local oxygen concentration, enabling precise and non-invasive measurements. Unlike electrochemical sensors, optical oxygen sensors do not consume oxygen during detection, making them particularly suitable for applications requiring high spatial and temporal resolution under physiologically relevant conditions. Extracellular flux analyzers such as the Seahorse system emerged as the frontline technique in high content oxygen consumption detection. Optical oxygen sensors are integrated into the bottom of specialized microplates used for real-time measurement of cellular respiration. Fluorescent or phosphorescent oxygen-sensitive dyes are embedded in solid-state sensor patches adhered to each well. During an assay, a transient microchamber is formed above the adherent cells by lowering a sensor cartridge, temporarily isolating a small volume of medium. The consumption of oxygen by the cells within this microenvironment results in a measurable decrease in oxygen concentration, which is detected by changes in the fluorescence signal of the sensor.
This real-time, label-free detection enables the calculation of the oxygen consumption rate (OCR), a key parameter reflecting mitochondrial respiratory activity. When coupled with simultaneous measurement of extracellular acidification rate (ECAR), these data provide comprehensive insights into cellular bioenergetics, metabolic reprogramming, and mitochondrial function in live cells under various physiological and pharmacological conditions.
Due to its widespread use in current research and its applicability on a high-content scale, the following descriptions will consistently refer to the use of the fluorophore-based method.
- Not endorsed

Taxonomic applicability:
The CI is well-conserved across species from lower organisms to mammals. The central subunits of CI harboring the bioenergetic core functions are conserved from bacteria to humans. CI from bacteria and from mitochondria of Yarrowia lipolytica, a yeast genetic model for the study of eukaryotic CI (Kerscher et al., 2002) was analyzed by x-ray crystallography (Zickermann et al., 2015, Hofhaus et al., 1991; Baradaran et al., 2013). The CI of the mitochondria of eukaryotes and in the plasma membranes of purple photosynthetic bacteria are closely related to respiratory bacteria and the close homology of sequences, function, and prosthetic groups shows a common ancestry (Friedrich et al., 1995).

References:
Baradaran R., John M. Berrisford, Gurdeep S. Minhas , Leonid A. Sazanov. Crystal structure of the entire respiratory complex I. Nature , 2013,| 494,443–448.
Barrientos A., and Moraes C.T. (1999) Titrating the Effects of Mitochondrial Complex I Impairment in the Cell Physiology. Vol. 274, No. 23, pp. 16188–16197.
Cleeter MW, Cooper JM, Schapira AH. Irreversible inhibition of mitochondrial complex I by 1-methyl-4-phenylpyridinium: evidence for free radical involvement. J Neurochem. 1992 Feb;58(2):786-9.
Degli Esposti (1998) Inhibitors of NADH-ubiquinone reductase: an overview Biochimica et Biophysica Acta 1364-222-235.
Ernster L, Lee C (1967) Energy-linked reduction of NAD+ by succinate. Methods Enzym. 10:729-738.
Friedrich, T., Steinmüller, K. & Weiss, H. (1995) The proton-pumping respiratory complex I of bacteria and mitochondria and is homologue of chloroplasts. FEBS Lett. (Minireview), 367, 107-111.
Garrett and Grisham, Biochemistry, Brooks/Cole, 2010, pp 598-611.
Greenamyre, J T., Sherer, T.B., Betarbet, R., and Panov A.V. (2001) Critical Review Complex I and Parkinson’s Disease Life, 52: 135–141.
Hofhaus, G., Weiss, H. and Leonard, K. (1991): Electron microscopic analysis of the peripheral and the membrane parts of mitochondrial NADH dehydrogenase (Complex I). J. Mol. Biol. 221, 1027-1043.
Kerscher, S. Dröse, K. Zwicker, V. Zickermann, U. Brandt Yarrowia lipolytica, a yeast genetic system to study mitochondrial complex I. Biochim. Biophys. Acta 1555, 83–91 (2002).
Kirby DM, Thorburn DR, Turnbull DM, Taylor RW (2007) Biochemical assays of respiratory chain complex activity. Methods Cell Biol. 80:93-119.
Leist M, Single B, Castoldi AF, Kühnle S, Nicotera P (1997) Intracellular adenosine triphosphate (ATP) concentration: a switch in the decision between apoptosis and necrosis. J Exp Med. 185:1481-6.
Leist M. Current approaches and future role of high content imaging in safety sciences and drug discovery. ALTEX. 2014;31(4):479-93.
Lenaz G, Fato R, Baracca A, Genova ML (2004) Mitochondrial quinone reductases: complex I. Methods Enzymol. 382:3-20.
Long J, Ma J, Luo C, Mo X, Sun L, Zang W, Liu J (2009) Comparison of two methods for assaying complex I activity in mitochondria isolated from rat liver, brain and heart. Life Sci. 85(7-8):276-80.
Nguyen VT, Morange M, Bensaude O. (1988) Firefly luciferase luminescence assays using scintillation counters for quantitation in transfected mammalian cells. Anal Biochem. 171(2):404-8.
van Vliet E, Daneshian M, Beilmann M, Davies A, Fava E, Fleck R, Julé Y, Kansy M, Kustermann S, Macko P, Mundy WR, Roth A, Shah I, Uteng M, van de Water B, Hartung T, Spinazzi M, Casarin A, Pertegato V, Salviati L, Angelini C (2012) Assessment of mitochondrial respiratory chain enzymatic activities on tissues and cultured cells. Nat Protoc. 7(6):1235-46.
Salabei J.K., Gibb A.A. and Hill BG. (2014) Comprehensive measurement of respiratory activity in permeabilized cells using extracellular flux analysis. Nature Protocols, 9, 421–438.
Stetter JR, Li J (2008) Amperometric gas sensors--a review. Chem Rev. 108(2):352-66.
Wang XD, Wolfbeis OS (2014) Optical methods for sensing and imaging oxygen: materials, spectroscopies and applications. Chem Soc Rev. 43(10):3666-761.
Voet DJ and Voet JG; Pratt CW (2008). Chapter 18, Mitochondrial ATP synthesis. Principles of Biochemistry, 3rd Edition. Wiley. p. 608. ISBN 978-0-470-23396-2.
Willis JH, Capaldi RA, Huigsloot M, Rodenburg RJ, Smeitink J, Marusich MF (2009) Isolated deficiencies of OXPHOS complexes I and IV are identified accurately and quickly by simple enzyme activity immunocapture assays. Biochim Biophys Acta. 1787(5):533-8.
Zickermann V., Christophe Wirth, Hamid Nasiri, Karin Siegmund, Harald Schwalbe, Carola Hunte, Ulrich Brandt. Mechanistic insight from the crystal structure of mitochondrial complex I. Science 2 January 2015: Vol. 347 no. 6217 pp. 44-49.